Myo1b: innate immunity interactions
Curated in InnateDB. Organism: Mus musculus.

- Eed physically associates with Myo1b (physical association). coimmunoprecipitation, stem cell, embryo, PMID 24457600